(R)-pantothenate biosynthesis in Staphylococcus carnosus (strain TM300)

Class: Cofactor biosynthesis

Sub-pathway: (R)-pantoate from 3-methyl-2-oxobutanoate
Step 1 of 2: 3-methyl-2-oxobutanoate hydroxymethyltransferase, gene panB (Sca_2072), UniProt B9DKF4, EC 2.1.2.11
  (6R)-5,10-methylene-5,6,7,8-tetrahydrofolate + 3-methyl-2-oxobutanoate + H2O = 2-dehydropantoate + (6S)-5,6,7,8-tetrahydrofolate [RHEA:11824]
  Cofactors: Mg(2+)
  Location: Cytoplasm
  Function: Catalyzes the reversible reaction in which hydroxymethyl group from 5,10-methylenetetrahydrofolate is transferred onto alpha-ketoisovalerate to form ketopantoate.
  Evidence for the pathway: by sequence model

Sub-pathway: beta-alanine from L-aspartate
Step 1 of 1: Aspartate 1-decarboxylase, gene panD (Sca_2074), UniProt B9DKF6, EC 4.1.1.11
  L-aspartate + H(+) = beta-alanine + CO2 [RHEA:19497]
  Cofactors: pyruvate
  Location: Cytoplasm
  Function: Catalyzes the pyruvoyl-dependent decarboxylation of aspartate to produce beta-alanine.
  Evidence for the pathway: by sequence model

Sub-pathway: (R)-pantothenate from (R)-pantoate and beta-alanine
Step 1 of 1: Pantothenate synthetase, gene panC (Sca_2073), UniProt B9DKF5, EC 6.3.2.1
  (R)-pantoate + beta-alanine + ATP = (R)-pantothenate + AMP + diphosphate + H(+) [RHEA:10912]
  Location: Cytoplasm
  Function: Catalyzes the condensation of pantoate with beta-alanine in an ATP-dependent reaction via a pantoyl-adenylate intermediate.
  Evidence for the pathway: by sequence model
